zeta-inhibitory peptide
Mus musculus, Comparative Toxicogenomics Database, MeSH C568285

Effects on cell and tissue processes:
- zeta-inhibitory peptide inhibits the reaction [Acids results in increased behavioral response to chemical pain], in Foot (PMID 27899695)
- zeta-inhibitory peptide inhibits the reaction [Capsaicin results in increased behavioral response to chemical pain], in Foot (PMID 27899695)
